Organism: Saccharomyces cerevisiae S288C

Components:
PEX17 (Peroxisomal membrane protein PEX17, UniProt P40155)
PEX14 (Peroxisomal membrane protein PEX14, UniProt P53112)
PEX13 (Peroxisomal membrane protein PEX13, UniProt P80667)

Evidence: biological system reconstruction evidence based on inference from background scientific knowledge used in manual assertion (ECO:0005547)
References: PMID 20079383

Complex: Peroxisomal PEX13-PEX14-PEX17 docking complex
Complex Portal accession: CPX-1904
Also called: Pex17-Pex14 docking complex; peroxisomal importomer comple

Facilitates the peroxoisomal-membrane docking of cargo-loaded, peroxisomal targeting signal type 1 (PTS1) and PTS2 proteins. Proteins designated for peroxisomes are synthezised on cytosolic ribosomes and are recognised by the receptor PEX5 (P35056) via their PTS1 or the PEX7-PEX18 receptor complex via their PTS2 The receptor-cargo-complexes bind to the docking-complex at the peroxisomal membrane. It is assumed that the binding between the docking complex and cargo-loaded receptors leads to the formation of a transient pore.

Properties: Upon cargo binding, PEX5 exposes an intrinsically disordered region (IDR), which interacts with PEX13 and PEX14.. PEX13 contains a series of conserved Tyr-Gly (YG) repeats within its own IDR. The YG domains of multiple PEX13 molecules of opposite transmembrane orientations may form a meshwork in the peroxisomal membrane resulting in an aqueous conduit through which PEX5 could deliver folded proteins into peroxisomes. Alternatively, PEX5-cargo protein complexes could phase separate with PEX13 or PEX14 through interactions between their IDRs to form condensates that create conduits for cargo release into the peroxisome matrix.

Gene Ontology: peroxisomal importomer complex (GO:1990429); peroxisomal membrane (GO:0005778); protein import into peroxisome matrix, docking (GO:0016560)